L-lysine biosynthesis via AAA pathway in Saccharolobus islandicus (strain M.16.4 / Kamchatka #3) (Sulfolobus islandicus)

Class: Amino-acid biosynthesis

Sub-pathway: L-alpha-aminoadipate from 2-oxoglutarate
Step 1 of 5: Homocitrate synthase, gene M164_1229, UniProt C4KGW9, EC 2.3.3.14
  acetyl-CoA + 2-oxoglutarate + H2O => (2R)-homocitrate + CoA + H(+) [RHEA:12929]
  Cofactors: Mg(2+), Mn(2+)
  Evidence for the pathway: by similarity

Sub-pathway: L-lysine from L-alpha-aminoadipate (Thermus route)
Step 2 of 5: [LysW]-aminoadipate/[LysW]-glutamate kinase, gene lysZ (M164_1989), UniProt C4KJ29, EC 2.7.2.17, 2.7.2.19
  [amino-group carrier protein]-C-terminal-N-(1,4-dicarboxybutan-1-yl)-L-glutamine + ATP = [amino-group carrier protein]-C-terminal-N-(1-carboxy-5-phosphooxy-5-oxopentan-1-yl)-L-glutamine + ADP [RHEA:41944]
  [amino-group carrier protein]-C-terminal-gamma-(L-glutamyl)-L-glutamate + ATP = [amino-group carrier protein]-C-terminal-gamma-(5-phospho-L-glutamyl)-L-glutamate + ADP [RHEA:52632]
  Location: Cytoplasm
  Function: Involved in both the arginine and lysine biosynthetic pathways. Phosphorylates the LysW-bound precursors glutamate (for arginine biosynthesis), respectively alpha-aminoadipate (for lysine biosynthesis).
  Evidence for the pathway: by sequence model
Step 5 of 5: [LysW]-lysine/[LysW]-ornithine hydrolase, gene lysK (M164_1984), UniProt C4KJ24, EC 3.5.1.130, 3.5.1.132
  [amino-group carrier protein]-C-terminal-gamma-(L-lysyl)-L-glutamate + H2O = [amino-group carrier protein]-C-terminal-L-glutamate + L-lysine [RHEA:48684]
  [amino-group carrier protein]-C-terminal-gamma-(L-ornithyl)-L-glutamate + H2O = [amino-group carrier protein]-C-terminal-L-glutamate + L-ornithine [RHEA:52676]
  Cofactors: Zn(2+), Co(2+)
  Location: Cytoplasm
  Function: Catalyzes the release of L-lysine from [LysW]-gamma-L-lysine and the release of L-ornithine from [LysW]-L-ornithine.
  Evidence for the pathway: by sequence model
